Organism: Haemophilus ducreyi (strain 35000HP / ATCC 700724)

Member: Malonyl-[acyl-carrier protein] O-methyltransferase, gene bioC (HD_1681), UniProt Q7VL11, EC 2.1.1.197
  malonyl-[ACP] + S-adenosyl-L-methionine = malonyl-[ACP] methyl ester + S-adenosyl-L-homocysteine [RHEA:17105]
  Evidence for the pathway: by sequence model
Member: 8-amino-7-oxononanoate synthase, gene bioF (HD_1684), UniProt Q7VL09, EC 2.3.1.47
  6-carboxyhexanoyl-[ACP] + L-alanine + H(+) = (8S)-8-amino-7-oxononanoate + holo-[ACP] + CO2 [RHEA:42288]
  Cofactors: pyridoxal 5'-phosphate
  Function: Catalyzes the decarboxylative condensation of pimeloyl-[acyl-carrier protein] and L-alanine to produce 8-amino-7-oxononanoate (AON), [acyl-carrier protein], and carbon dioxide.
  Evidence for the pathway: by similarity

Sub-pathway: biotin from 7,8-diaminononanoate
Step 1 of 2: ATP-dependent dethiobiotin synthetase BioD 1, gene bioD1 (HD_1480), UniProt Q7VLG6, EC 6.3.3.3
  (7R,8S)-7,8-diammoniononanoate + CO2 + ATP = (4R,5S)-dethiobiotin + ADP + phosphate + 3 H(+) [RHEA:15805]
  Cofactors: Mg(2+)
  Location: Cytoplasm
  Function: Catalyzes a mechanistically unusual reaction, the ATP-dependent insertion of CO2 between the N7 and N8 nitrogen atoms of 7,8-diaminopelargonic acid (DAPA, also called 7,8-diammoniononanoate) to form a ureido ring.
  Evidence for the pathway: by sequence model
Step 1 of 2: ATP-dependent dethiobiotin synthetase BioD 2, gene bioD2 (HD_1680), UniProt Q7VL12, EC 6.3.3.3
  (7R,8S)-7,8-diammoniononanoate + CO2 + ATP = (4R,5S)-dethiobiotin + ADP + phosphate + 3 H(+) [RHEA:15805]
  Cofactors: Mg(2+)
  Location: Cytoplasm
  Evidence for the pathway: by sequence model
Step 2 of 2: Biotin synthase, gene bioB (HD_1007), UniProt Q7VMH0, EC 2.8.1.6
  (4R,5S)-dethiobiotin + (sulfur carrier)-SH + 2 reduced [2Fe-2S]-[ferredoxin] + 2 S-adenosyl-L-methionine = (sulfur carrier)-H + biotin + 2 5'-deoxyadenosine + 2 L-methionine + 2 oxidized [2Fe-2S]-[ferredoxin] [RHEA:22060]
  Cofactors: [4Fe-4S] cluster, [2Fe-2S] cluster
  Function: Catalyzes the conversion of dethiobiotin (DTB) to biotin by the insertion of a sulfur atom into dethiobiotin via a radical-based mechanism.
  Evidence for the pathway: by sequence model

Pathway: biotin biosynthesis (cofactor biosynthesis) in Haemophilus ducreyi (strain 35000HP / ATCC 700724).
